Pathway: cephalosporin C biosynthesis
Organism: Hapsidospora chrysogena (Acremonium chrysogenum)

Class: Antibiotic biosynthesis

Member: Cephalosporin biosynthesis expandase/hydroxylase, gene CEFEF, UniProt P11935, EC 1.14.20.1, 1.14.11.26
  penicillin N + 2-oxoglutarate + O2 = deacetoxycephalosporin C + succinate + CO2 + H2O [RHEA:20748]
  deacetoxycephalosporin C + 2-oxoglutarate + O2 = deacetylcephalosporin C + succinate + CO2 [RHEA:16805]
  Cofactors: Fe cation, L-ascorbate
Member: Acetyl-CoA--deacetylcephalosporin C acetyltransferase, gene CEFG, UniProt P39058, EC 2.3.1.175
  deacetylcephalosporin C + acetyl-CoA = cephalosporin C + CoA [RHEA:23860] PMID:1569032
  Function: Catalyzes the conversion of deacetylcephalosporin C to cephalosporin C.
Member: Isopenicillin N epimerase component 1, gene cefD1, UniProt Q8J0E9, EC 5.1.1.17, 6.2.1.-
  isopenicillin N = penicillin N [RHEA:20033]
  Function: Together with cefD2, catalyzes the reversible isomerization between isopenicillin N and penicillin N. This two-component IPN epimerase system may function by two sequential steps, an activation of isopenicillin N by the acyl-CoA synthase component cefD1, followed by epimerization by the acyl-CoA racemase component cefD2.
Member: Isopenicillin N epimerase component 2, gene cefD2, UniProt Q8J0F0, EC 5.1.1.17, 5.1.99.-
  isopenicillin N = penicillin N [RHEA:20033]
  Function: Together with cefD1, catalyzes the reversible isomerization between isopenicillin N and penicillin N. This two-component IPN epimerase system may function by two sequential steps, an activation of isopenicillin N by the acyl-CoA synthase component cefD1, followed by epimerization by the acyl-CoA racemase component cefD2.
